Equation: 3',4',7-trihydroxyisoflavone + S-adenosyl-L-methionine = 7,4'-dihydroxy-3'-methoxyisoflavone-7-olate + S-adenosyl-L-homocysteine + H(+)
Left side:
- 3',4',7-trihydroxyisoflavone [3',4',7-trihydroxyisoflavone-7-olate]: CHEBI:232098; formula C15H9O5, charge -1; SMILES O=c1c(-c2ccc(O)c(O)c2)coc2cc([O-])ccc12
- S-adenosyl-L-methionine [S-adenosyl-L-methionine zwitterion]: CHEBI:59789; formula C15H23N6O5S, charge 1; SMILES C[S+](CC[C@H]([NH3+])C(=O)[O-])C[C@H]1O[C@@H](n2cnc3c(N)ncnc32)[C@H](O)[C@@H]1O
Right side:
- 7,4'-dihydroxy-3'-methoxyisoflavone-7-olate: CHEBI:232099; formula C16H11O5, charge -1; SMILES COc1cc(-c2coc3cc([O-])ccc3c2=O)ccc1O
- S-adenosyl-L-homocysteine [S-adenosyl-L-homocysteine zwitterion]: CHEBI:57856; formula C14H20N6O5S, charge 0; SMILES Nc1ncnc2c1ncn2[C@@H]1O[C@H](CSCC[C@H]([NH3+])C(=O)[O-])[C@@H](O)[C@H]1O
- H(+) [hydron]: CHEBI:15378; formula H, charge 1; SMILES [H+]
Reaction SMILES (left to right): O=C1C(C2=CC=C(O)C(O)=C2)=COC2=C1C=CC([O-])=C2.C[S+](CC[C@H]([NH3+])C(=O)[O-])C[C@H]1O[C@@H](N2C=NC3=C2N=CN=C3N)[C@H](O)[C@@H]1O>>COC1=CC(C2=COC3=C(C=CC([O-])=C3)C2=O)=CC=C1O.NC1=NC=NC2=C1N=CN2[C@@H]1O[C@H](CSCC[C@H]([NH3+])C(=O)[O-])[C@@H](O)[C@H]1O.[H+]
Status: approved, chemically balanced.
Specific form of: a 3'-hydroxyisoflavone + S-adenosyl-L-methionine = a 3'-methoxyisoflavone + S-adenosyl-L-homocysteine + H(+) (RHEA:82175)

Enzymes curated in Swiss-Prot (1 proteins, 1 organisms):
- Pueraria montana var. lobata (Kudzu vine) (Pueraria lobata): OMT4 (A0A1L1Z440; physiological direction left-to-right; experimental; PMID:27458460)

Literature: PMID:27458460

Enzyme classification: EC 2.1.1.398, isoflavone 3'-O-methyltransferase
Cross-references: MetaCyc RXN-24570
Rhea entry RHEA:82183.
